# LPAR1-S1PR3 complex

Organism: Homo sapiens
Source: CORUM
Cell line: HEK293 cells
Purification: beta galactosidase complementation
Reference: PMID 17023202

G protein coupled receptors (GPCRs) form homo- and hetero-dimers or -oligomers, which are functionally important. Lysophosphatidic acid (LPA) and sphingosine-1-phosphate (S1P) are bioactive lysophopholipids involved in diverse biological processes. The study examined homo- and hetero-dimerization among three major LPA receptors (LPA(1-3)), three major S1P receptors (S1P(1-3)), as well as OGR1 and GPR4. LPA receptors form homo- and hetero-dimers within the LPA receptor subgroup and hetero-dimers with other receptors (S1P(1-3) and GPR4) (PMID: 17023202).

Subunits (2):
- LPAR1 (lysophosphatidic acid receptor 1): Lysophosphatidic acid receptor 1
- S1PR3 (sphingosine-1-phosphate receptor 3): Sphingosine 1-phosphate receptor 3

Functions: sphingosine-1-phosphate receptor signaling pathway; G protein-coupled receptor signaling pathway; lysophosphatidic acid receptor activity
